UTP5 (SGD:S000002806)
GO-CAM causal activity model. Organism: Saccharomyces cerevisiae S288C.

Annotated activities:
- UTP5 has no recorded molecular function [no data found: GO_REF:0000015]
- UTP5 acts in positive regulation of transcription by RNA polymerase I [mutant phenotype: PMID 15489292]
- UTP5 acts in maturation of SSU-rRNA from tricistronic rRNA transcript (SSU-rRNA, 5.8S rRNA, LSU-rRNA) [mutant phenotype: PMID 12068309]
Other statements:
- UTP5 (located in nucleolus) [direct assay: PMID 12068309]
- UTP5 (located in rDNA heterochromatin) [direct assay: PMID 15489292]
- UTP5 (part of small-subunit processome) [direct assay: PMID 12068309]
- UTP5 (part of t-UTP complex) [direct assay: PMID 17515605]